MNXR182655: Digalactosyldiacylglycerol synthase

Reaction: UDP (MNXM1102128) + 1-18:2-2-16:0-digalactosyldiacylglycerol (MNXM9562) = UDP-alpha-D-galactose (MNXM1104754) + 1-(9Z,12Z-octadecadienoyl)-2-(7Z,10Z,13Z-hexadecatrienoyl)-3-beta-D-galactosyl-sn-glycerol (MNXM7976)
Not balanced or not checked.
EC numbers: 2.4.1.241 (digalactosyldiacylglycerol synthase)

The same reaction in each source database:
- ModelSEED rxn38965 (Digalactosyldiacylglycerol synthase; RXN-1225.c.chlamyexp.CPD-8080_CPD-8161): UDP-galactose + 6 H+ + 1-(9Z,12Z-octadecadienoyl)-2-(7Z,10Z,13Z-hexadecatrienoyl)-3-O-beta-D-galactosyl-sn-glycerol = UDP + 1-18:2-2-16:0-digalactosyldiacylglycerol
